Antiviral IFN stimulation and the effect on energy and lipid metabolism
Viral Infections and Interferons in the Development of Obesity. Yun Tian, et al. Biomolecules. 2019 Nov;9(11):726. PMC6920831, F2

Antiviral IFN stimulation and the effect on energy and lipid metabolism. Counteracting viral infections, which seize the cell energy and lipid metabolism for viral production but enhance fatty acid (FA) and cholesterol synthesis, effective IFN response leads to an antiviral state through an IFN autocrine or paracrine regulatory loop. The induction of antiviral state is accompanied by a general arrest of protein and lipid metabolism. The IFN suppression of lipid metabolism is multifaceted such as directly repressing the synthesis of FA and cholesterol, and regulating via the upstream regulators of AMPK and mTOR complex. In addition, IFNs have been also implicated in the regulation of glycolysis, TCA cycle, and cholesterol transport to facilitate cell antiviral response. Taking together, the effective IFN response, especially that during acute phases of antiviral responses, is unlikely to induce obesity and meta-inflammation underlying obesity; however, the prolonged IFN responses during chronic viral infections might be an adipogenic drive in an opposite way (). Abbreviations: acetyl-CoA, acetyl coenzyme A; Akt/PI3K/mTOR, phosphatidylinositol-3-kinase (PI3K)/Akt and the mammalian target of rapamycin (mTOR) signaling pathway; AMPK, 5-adenosine monophosphate-activated protein kinase; FA, fatty acid; FAO, fatty acid oxidation; IFN-I, type I interferon; 25HC, 25-hydroxycholesterol; ROS, reactive oxygen species; SREBP, sterol regulatory binding protein; TCA cycle, tricarboxylic acid cycle. Adapted from [,] with a permission.
